Illustration of the glutamate/GABA-glutamine cycle
The micro-architecture of the cerebral cortex: Functional neuroimaging models and metabolism. Jorge J. Riera, et al. Neuroimage. ;40(4):1436-1459. PMC4348032, Fig. 5

Illustration of the glutamate/GABA-glutamine cycle. The glutamate (Glu) released by a glutamatergic pre-synaptic terminal (left) is mainly taken up into astrocytes, although a small portion could flood back into the terminal through the transporter GLT-1b. In the GABAergic synapse (right), the released GABA is taken up into both the pre-synaptic terminal and the astrocytes, with the former having higher affinity for the neurotransmitter. Inside the astrocyte, GABA is catabolized to succinate before entering the TCA-cycle. The carbon skeleton of this amino acid exits the TCA-cycle as α-KG, which is then transformed to glutamate. The glutamate is amidated to glutamine (Gln) by glutamine synthetase, an enzymatic reaction that benefits adjacent tissues by consuming and detoxifying free ammonia. The synthesized glutamine returns to the pre-synaptic terminals of both glutamatergic and GABAergic neurons, with a preference for the former. In both terminals, glutamine is used to regenerate glutamate and ammonia via phosphate-activated glutaminase (PAG). The regenerated glutamate in the GABAergic pre-synaptic terminal is converted back into GABA via glutamate decarboxylase (GAD). The more relevant a pathway is, the more thick is its arrow.

Possible Homo sapiens genes, matched automatically to the figure's text: PAG1, GAD1
